Organism: Homo sapiens

Regulation collected from pathway and interaction resources:
AR (Androgen receptor) regulates transcription of [this gene product] [HTRIdb; PMID 20610535]
E2F4 (Transcription factor E2F4) regulates transcription of [this gene product] [HTRIdb; PMID 17531812]
Binding partners, no direction known: NEB [IntAct, Lit-BM-17; PMID 23985323]; NEBL [HINT, IntAct, Lit-BM-17; PMID 23985323]

Intercellular roles and location: intracellular

Target: XIRP2
Identifier: A4UGR9
Protein name: Xin actin-binding repeat-containing protein 2